Caption: Depletion of RUNX2 enhances gemcitabine sensitivity of p53-deficient human pancreatic cancer AsPC-1 cells through the stimulation of TAp63-mediated cell death pathway
Paper: Silencing of RUNX2 enhances gemcitabine sensitivity of p53-deficient human pancreatic cancer AsPC-1 cells through the stimulation of TAp63-mediated cell death. H Sugimoto, et al. Cell Death Dis. 2015 Oct;6(10):e1914. PMC4632284, F1
Pathway figure: Depletion of RUNX2 enhances gemcitabine sensitivity of p53-deficient human pancreatic cancer AsPC-1 cells through the stimulation of TAp63-mediated cell death pathway
